ADP compounds hydrolase
KEGG ortholog K08312
Symbol: nudE
EC: 3.6.1.-

Reactions catalysed
  ADP-ribose + H2O <=> AMP + D-Ribose 5-phosphate (R01054)

Pathways
  Purine metabolism (map00230)
  Metabolic pathways (map01100)

Genes in model organisms
  Escherichia coli K-12 MG1655: nudE
  Pseudomonas aeruginosa PAO1: PA5176

Cross-references
  COG: COG0494

References
  O'Handley SF et al. Orf186 represents a new member of the Nudix hydrolases, active on adenosine(5')triphospho(5')adenosine, ADP-ribose, and NADH. J Biol Chem 273:3192-7 (1998) PMID:9452430
